# RNF175
Type: protein
Organism: Homo sapiens
Identifier: Q8N4F7
Protein name: RING finger protein 175

Curated causal relations that act on it:
Ub:E2 (complex: E2 conjugating enzyme, Ubiquitin) up-regulates the activity of RNF175 by ubiquitination.
  Evidence (PMID 34199813; Homo sapiens): The ubiquitination process is mediated sequentially by three classes of enzymes consisting of a Ub-activating enzyme E1, a Ub-conjugating enzyme E2, and a Ub ligase E3. Ub is first activated by E1 in an adenosine 5′-triphosphate (ATP)-dependent manner t